MNXR147874: 11beta,17alpha,21-trihydroxy-5beta-pregnane-3,20-dione:NADP+ delta4-oxidoreductase

Reaction: H(+) (MNXM1) + cortisol (MNXM730404) + NADPH (MNXM738702) = NADP(+) (MNXM5) + 5beta-dihydrocortisol (MNXM735117)
Mass and charge balanced.
EC numbers: 1.3.1.3 (Delta(4)-3-oxosteroid 5beta-reductase)

The same reaction in each source database:
- KEGG R02841 (11beta,17alpha,21-trihydroxy-5beta-pregnane-3,20-dione:NADP+ delta4-oxidoreductase; 3-oxo-5beta-steroid:NADP+ delta4-oxidoreductase): Dihydrocortisol + NADP+ <=> Cortisol + NADPH + H+
- MetaCyc RXN-23679: 5beta-dihydrocortisol + NADP+ <= cortisol + NADPH + H+
- Rhea 46644: cortisol + NADPH + H(+) = 5beta-dihydrocortisol + NADP(+)
- SABIO-RK 2706: NADP+ + 11beta,17alpha,21-Trihydroxy-5beta-pregnane-3,20-dione = H+ + NADPH + Cortisol
- ModelSEED rxn02039 (11beta,17alpha,21-Trihydroxy-5beta-pregnane-3,20-dione:NADP+ delta4-oxidoreductase; 11beta,17alpha,21-Trihydroxy-5beta-pregnane-3,20-dione:NADP+; 3-Oxo-5beta-steroid:NADP+ delta4-oxidoreductase; R02841): NADP + 5beta-Pregnane-11beta,17alpha,21-triol-3,20-dione = NADPH + H+ + Cortisol
